rhsD-ybbC-ylbH-ybbD
Escherichia coli K-12 MG1655, RegulonDB 14.5

Location: 523261-529130, forward strand
Promoter sequences: the transcription start is the capital letter

Genes in order:
1. rhsD (b0497): protein RhsD
2. ybbC (b0498): PF15631 family protein YbbC
3. ylbH (b0499): putative RHS domain-containing protein YlbH
4. ybbD (b0501): putative uncharacterized protein YbbD

Transcription units:
- rhsD, ybbC, ylbH, ybbD. Weak evidence.
